UGCG (Homo sapiens): relations recorded in KEGG
These relations were computed from reaction records, so a cited paper may support only one of the underlying steps.

UGCG catalyses a step that follows the step catalysed by ENTPD3; EXTL3; GBA3 [PMID 8643456, 17595169]; GBGT1; GCNT3; GCNT4; GYS2; PLOD3; PNPT1; TREH.
UGCG catalyses a step that precedes the step catalysed by AK3; ENTPD3; ENTPD5; EXTL3; GBA3; GBGT1; GCNT3; GCNT4; GYS2; NUDT14; PLOD3; PNPT1.